MNXR94801: 2 Hexaprenyl 6 methoxyphenol monooxygenase mitochondrial

Reaction: 2 Hexaprenyl 6 methoxyphenol + O2 = 2 Hexaprenyl 6 methoxy 1 4 benzoquinone + H2O
Not balanced or not checked.
Compounds:
- 2 Hexaprenyl 6 methoxyphenol (MNXM1369478; biggM:2hp6mp)
- O2 (MNXM735438; chebi:15379), O2, charge 0, SMILES O=O
- 2 Hexaprenyl 6 methoxy 1 4 benzoquinone (MNXM147698; biggM:2hp6mbq)
- H2O (WATER; mnx:WATER), H2O, charge 0, SMILES [H]O[H]

The same reaction in each source database:
- BiGG 2HP6MPMOm (2 Hexaprenyl 6 methoxyphenol monooxygenase mitochondrial): 2 Hexaprenyl 6 methoxy 1 4 benzoquinone C37H54O3 + H2O H2O = 2 Hexaprenyl 6 methoxyphenol C37H56O2 + O2 O2
